Relations of Homo sapiens DNAJC16 in Comparative Toxicogenomics Database, through Pathway Commons

DNAJC16 is affected by Aflatoxin B2 alpha [PMID 30157460]; Arsenic [PMID 25304211]; N(alpha)-methyl-L-tryptophan [PMID 31054353]; Resveratrol [PMID 23557933]; bisphenol A [PMID 22576693, 29275510, 31601247]; caffeine [PMID 35688186]; chenodeoxycholic acid [PMID 32152650]; cisplatin [PMID 27594783]; coumestrol [PMID 19167446]; cyclosporin A [PMID 32152650]; deoxycholic acid [PMID 32152650]; doxorubicin [PMID 29803840]; fulvestrant [PMID 31601247]; glycochenodeoxycholic acid [PMID 32152650]; glycocholic acid [PMID 32152650]; glycodeoxycholic acid [PMID 32152650]; silicon dioxide [PMID 25351596]; trichostatin A [PMID 28542535]; valproic acid [PMID 25979313, 29154799].